Reaction: ATP + Molybdate <-> Diphosphate + Adenylylmolybdate (SABIO-RK)

Homo sapiens: sulfate adenylyltransferase (EC 2.7.7.4), PAPSS1 (O43252). Source: Human 3`-phosphoadenosine 5`-phosphosulfate synthetase (isoform 1, brain): kinetic properties of the adenosine triphosphate sulfurylase and adenosine 5`-phosphosulfate kinase domains (PMID 15065880).
  Molybdate + ATP => Adenylylmolybdate + Diphosphate; tissue brain; rate law Michaelis-Menten; recombinant; pH 8, 30 °C; concentration(Molybdate) 0.005 M, Km(ATP) 0.0001 M, concentration(ATP) 0 to 0.005 M, Vmax 0.000525 mol s^-1 g^-1
  ATP + Molybdate => Diphosphate + Adenylylmolybdate; tissue brain; rate law Michaelis-Menten; recombinant; pH 8, 30 °C; concentration(ATP) 0.005 M, Vmax 0.000525 mol s^-1 g^-1, Km(Molybdate) 0.0013 M, concentration(Molybdate) 0 to 0.005 M
  ATP + Molybdate => Adenylylmolybdate + Diphosphate; tissue brain; rate law Michaelis-Menten; recombinant; pH 8, 30 °C; concentration(ATP) 0.0025 M, Km(Molybdate) 0.0015 M, concentration(Molybdate) 0 to 0.005 M, Vmax 0.00045 mol s^-1 g^-1
  ATP + Molybdate => Diphosphate + Adenylylmolybdate; tissue brain; rate law Michaelis-Menten; recombinant; pH 8, 30 °C; concentration(Molybdate) 0.005 M, Vmax 0.00045 mol s^-1 g^-1, Km(ATP) 0.00049 M, concentration(ATP) 0 to 0.005 M
  Molybdate + ATP => Adenylylmolybdate + Diphosphate; tissue brain; rate law Random Bi Bi (modified); recombinant; pH 8, 30 °C; concentration(ATP) 0 to 0.005 M, concentration(Adenylylmolybdate) 0 to 0.00012 M, Km(ATP) 0.0001 M, concentration(Molybdate) 0 to 0.005 M, Vmax 0.000525 mol s^-1 g^-1, Km(Molybdate) 0.0013 M, Kd(Molybdate) 0.0143 M, Ki(Adenylylmolybdate) 1.8e-08 M, Kd(ATP) 0.001 M
Penicillium chrysogenum: sulfate adenylyltransferase (EC 2.7.7.4), met3 (Q12650). Source: Kinetic and stability properties of Penicillium chrysogenum ATP sulfurylase missing the C-terminal regulatory domain (PMID 14613928).
  Molybdate + ATP => Adenylylmolybdate + Diphosphate; rate law Michaelis-Menten; recombinant; pH 8, 30 °C; Km(ATP) 0.00027 M, Ki(ATP) 0.0011 M, Ki(Molybdate) 0.0022 M, Km(Molybdate) 0.00053 M, Vmax 0.0003083 katal g^-1, kcat 13.7 s^-1
  ATP + Molybdate => Diphosphate + Adenylylmolybdate; rate law Michaelis-Menten; recombinant; pH 8, 30 °C; kcat 24.4 s^-1, Vmax 0.00038 katal g^-1, Ki(ATP) 0.0009 M, Ki(Molybdate) 0.0025 M, Km(Molybdate) 7.6e-05 M, Km(ATP) 2.7e-05 M
Spinacia oleracea: sulfate adenylyltransferase (EC 2.7.7.4).
  ATP + Molybdate => Diphosphate + Adenylylmolybdate; rate law Inhibition; pH 8, 30 °C; Ki(Adenosine 5'-monosulfate) 0.00042 M, concentration(Molybdate) 0.00035 M
  ATP + Molybdate => Diphosphate + Adenylylmolybdate; rate law Inhibition; pH 8, 30 °C; Ki(Thiosulfate) 0.00075 M
Spinacia oleracea: sulfate adenylyltransferase (EC 2.7.7.4). Source: ATP sulfurylase from higher plants: kinetic and structural characterization of the chloroplast and cytosol enzymes from spinach leaf (PMID 8274013).
  Molybdate + ATP => Adenylylmolybdate + Diphosphate; tissue leaf; inhibited by Adenylylsulfate; rate law Competitive inhibition; pH 8, 30 °C; Ki(Adenylylsulfate) 7.3e-08 M, concentration(Molybdate) 0.00035 M
  ATP + Molybdate => Adenylylmolybdate + Diphosphate; tissue leaf; inhibited by beta-Methylene adenylylsulfate; rate law Inhibition; pH 8, 30 °C; Ki(beta-Methylene adenylylsulfate) 3e-06 M, concentration(Molybdate) 0.00035 M
  ATP + Molybdate => Adenylylmolybdate + Diphosphate; tissue leaf; inhibited by beta-Fluoro-ADP; rate law Inhibition; pH 8, 30 °C; Ki(beta-Fluoro-ADP) 5e-06 M, concentration(Molybdate) 0.00035 M
  ATP + Molybdate => Diphosphate + Adenylylmolybdate; tissue leaf; inhibited by Adenosine 3',5'-bisphosphate; rate law Inhibition; pH 8, 30 °C; concentration(Molybdate) 0.00035 M, Ki(Adenosine 3',5'-bisphosphate) 0.0013 M
  ATP + Molybdate => Diphosphate + Adenylylmolybdate; tissue leaf; inhibited by NAD+; rate law Inhibition; pH 8, 30 °C; concentration(Molybdate) 0.00035 M, Ki(NAD+) 0.0025 M
  ATP + Molybdate => Diphosphate + Adenylylmolybdate; tissue leaf; cofactor Mg2+; pH 8, 30 °C; kcat 187 s^-1, Km(Molybdate) 0.00032 M, Km(ATP) 4.5e-05 M, concentration(Mg2+) 0.005 M, Vmax 0.003817 mol s^-1 g^-1, Ki(Molybdate) 0.0063 M, Ki(ATP) 0.0009 M
  Molybdate + ATP => Diphosphate + Adenylylmolybdate; tissue leaf; cofactor Mg2+; pH 8, 30 °C; Ki(Molybdate) 0.003 M, Ki(ATP) 0.0015 M, kcat 98 s^-1, Km(Molybdate) 0.00036 M, concentration(Mg2+) 0.005 M, Vmax 0.002 mol s^-1 g^-1, Km(ATP) 0.00015 M
  Molybdate + ATP => Adenylylmolybdate + Diphosphate; tissue leaf; inhibited by Chlorate; rate law Inhibition; pH 8, 30 °C; Ki(Chlorate) 4.9e-06 M
  Molybdate + ATP => Diphosphate + Adenylylmolybdate; tissue leaf; inhibited by Chlorate; rate law Inhibition; pH 8, 30 °C; Ki(Chlorate) 1e-05 M
  ATP + Molybdate => Adenylylmolybdate + Diphosphate; tissue leaf; inhibited by Perchlorate; rate law Inhibition; pH 8, 30 °C; Ki(Perchlorate) 2.4e-05 M
  ATP + Molybdate => Diphosphate + Adenylylmolybdate; tissue leaf; inhibited by Perchlorate; rate law Inhibition; pH 8, 30 °C; Ki(Perchlorate) 5e-05 M
  Molybdate + ATP => Adenylylmolybdate + Diphosphate; tissue leaf; inhibited by Fluorosulfite; rate law Inhibition; pH 8, 30 °C; Ki(Fluorosulfite) 0.0001 M
  ATP + Molybdate => Adenylylmolybdate + Diphosphate; tissue leaf; inhibited by Fluorosulfite; rate law Inhibition; pH 8, 30 °C; Ki(Fluorosulfite) 0.00021 M
  Molybdate + ATP => Diphosphate + Adenylylmolybdate; tissue leaf; inhibited by Nitrate; rate law Inhibition; pH 8, 30 °C; Ki(Nitrate) 0.000135 M
  ATP + Molybdate => Diphosphate + Adenylylmolybdate; tissue leaf; inhibited by Nitrate; rate law Inhibition; pH 8, 30 °C; Ki(Nitrate) 0.0003 M
  ATP + Molybdate => Diphosphate + Adenylylmolybdate; tissue leaf; inhibited by Thiosulfate; rate law Inhibition; pH 8, 30 °C; Ki(Thiosulfate) 0.0008 M
  Molybdate + ATP => Adenylylmolybdate + Diphosphate; tissue leaf; inhibited by Thiosulfate
  ATP + Molybdate => Diphosphate + Adenylylmolybdate; tissue leaf; inhibited by Thiosulfate
  Molybdate + ATP => Adenylylmolybdate + Diphosphate; tissue leaf; inhibited by Adenylylsulfate; rate law Competitive inhibition; pH 8, 30 °C; concentration(Molybdate) 0.025 M, Ki(Adenylylsulfate) 3.5e-07 M
  ATP + Molybdate => Diphosphate + Adenylylmolybdate; tissue leaf; inhibited by Adenylylsulfate; rate law Competitive inhibition; pH 8, 30 °C; Ki(Adenylylsulfate) 5.2e-07 M, concentration(Molybdate) 0.05 M
  Molybdate + ATP => Diphosphate + Adenylylmolybdate; tissue leaf; inhibited by Adenylylsulfate; rate law Competitive inhibition; pH 8, 30 °C; Ki(Adenylylsulfate) 7e-08 M, concentration(ATP) 5e-05 M
  Molybdate + ATP => Diphosphate + Adenylylmolybdate; tissue leaf; inhibited by Adenylylsulfate; rate law Competitive inhibition; pH 8, 30 °C; concentration(ATP) 0.0035 M, Ki(Adenylylsulfate) 0.0003 M